Regulon: SUP regulon
Species: Arabidopsis thaliana
Database: ATRM (Arabidopsis Transcriptional Regulatory Map)
Regulator gene: AT3G23130, C2H2 and C2HC zinc fingers superfamily protein

Repressed targets (4):
- INO (AT1G23420), Plant-specific transcription factor YABBY family protein: PMID 15131247, 10601041, 12183380, 14731261, 15299139
- WUS (AT2G17950), Homeodomain-like superfamily protein: PMID 18441215
- AP3 (AT3G54340), K-box region and MADS-box transcription factor family protein: PMID 16412084, 1352237, 20097792, 11935018, 11006335, 10929133
- PI (AT5G20240), K-box region and MADS-box transcription factor family protein: PMID 7958839, 20097792, 11006335
